Styrene degradation in Arabidopsis thaliana
Subsystem of Published model iRS1597, a genome-scale metabolic model of Arabidopsis thaliana. It holds 3 reactions and 4 genes.
The model file names no subsystems; reactions are grouped by the subsystem or pathway that their identifiers have in BiGG, VMH, KEGG or MetaCyc, so a group may be only a fragment of its pathway.

reaction | equation | compartment | EC | gene rule | PMID
R05450_c | NADH + Oxygen + H+ + 2-Hydroxyphenylacetate ⇌ H2O + NAD+ + Homogentisate | cytoplasm | - | YUC3 | -
R05488_c | NADPH + Oxygen + FAD + 3 H+ + Styrene ⇌ H2O + NADP+ + FADH2 + Styrene oxide | cytoplasm | - | YUC3 | -
phenylacetonitrile aminohydrolase | 2 H2O + Phenylacetonitrile → NH3 + Phenylacetic acid | cytoplasm | - | NIT2 or NIT3 or NIT4 | -

Genes: YUC3, NIT2, NIT3, NIT4